iECP_1309: Transport Outer Membrane Porin
Organism: Escherichia coli 536
21 reactions and 6 genes.

1. 3 Phospho D glycerate transport via diffusion extracellular to periplasm
   3-Phospho-D-glycerate [extracellular space] ⇌ 3-Phospho-D-glycerate [periplasm]
   Genes: ECP_0270 or ECP_1402 or ECP_2258

2. Oxaloacetate transport via diffusion extracellular to periplasm, EC 5.3.2.2
   Oxaloacetate [extracellular space] ⇌ Oxaloacetate [periplasm]
   Genes: ECP_1402 or ECP_0270 or ECP_2258

3. Tetrathionate transport via diffusion extracellular to periplasm
   Tetrathionate [extracellular space] ⇌ Tetrathionate [periplasm]
   Genes: ECP_0270 or ECP_1402 or ECP_2258

4. Deoxyribose transport via diffusion extracellular to periplasm
   Deoxyribose [extracellular space] ⇌ Deoxyribose [periplasm]
   Genes: ECP_0270 or ECP_1402 or ECP_2258

5. Salmochelin SX via diffusion extracellular to periplasm
   Salmochelin-SX [extracellular space] ⇌ Salmochelin-SX [periplasm]
   Genes: ECP_0270 or ECP_1402 or ECP_2258

6. D Tagatose transport via diffusion extracellular to periplasm
   D-Tagatose [extracellular space] ⇌ D-Tagatose [periplasm]
   Genes: ECP_0270 or ECP_1402 or ECP_2258

7. Citrate transport via diffusion extracellular to periplasm
   Isocitrate [extracellular space] ⇌ Isocitrate [periplasm]
   Genes: ECP_0270 or ECP_1402 or ECP_2258

8. Cisaconitat transport via diffusion extracellular to periplasm
   Cis-Aconitate [extracellular space] ⇌ Cis-Aconitate [periplasm]
   Genes: ECP_0270 or ECP_1402 or ECP_2258

9. L cystine transport via diffusion extracellular to periplasm
   L Cystine [extracellular space] ⇌ L Cystine [periplasm]
   Genes: ECP_0270 or ECP_1402 or ECP_2258

10. Cellobiose transport transport via diffusion extracellular to periplasm
   Cellobiose [extracellular space] ⇌ Cellobiose [periplasm]
   Genes: ECP_0270 or ECP_0940 or ECP_1402 or ECP_2258

11. Cellobiose transport via permease
   Cellobiose [periplasm] → Cellobiose [cytosol]
   Genes: ECP_1517

12. 3 hydroxyphenylacetic acid transport via diffusion extracellular to periplasm
   3 Hydroxyphenylacetic acid [extracellular space] ⇌ 3 Hydroxyphenylacetic acid [periplasm]
   Genes: ECP_0270 or ECP_0940 or ECP_1402 or ECP_2258

13. Aminoimidazole riboside transport via diffusion extracellular to periplasm
   Aminoimidazole-riboside [extracellular space] ⇌ Aminoimidazole-riboside [periplasm]
   Genes: ECP_0270 or ECP_1402 or ECP_2258

14. D Galactosamine transport transport via diffusion extracellular to periplasm
   D Galactosamine [extracellular space] ⇌ D Galactosamine [periplasm]
   Genes: ECP_0270 or ECP_0940 or ECP_1402 or ECP_2258

15. Salicin transport transport via diffusion extracellular to periplasm
   Salicin [extracellular space] ⇌ Salicin [periplasm]
   Genes: ECP_0270 or ECP_0940 or ECP_1402 or ECP_2258

16. Salicin transport via permease
   Salicin [periplasm] → Salicin [cytosol]
   Genes: ECP_1517

17. Sucrose transport via permease
   Sucrose [periplasm] → Sucrose [cytosol]
   Genes: ECP_2386

18. Raffinose transport transport via diffusion extracellular to periplasm
   Raffinose [extracellular space] ⇌ Raffinose [periplasm]
   Genes: ECP_0270 or ECP_0940 or ECP_1402 or ECP_2258

19. AEP transport via diffusion extracellular to periplasm
   2-Aminoethylphosphonate [extracellular space] ⇌ 2-Aminoethylphosphonate [periplasm]
   Genes: ECP_0270 or ECP_1402 or ECP_2258

20. D Glycerate 2 phosphate transport via diffusion extracellular to periplasm
   D-Glycerate 2-phosphate [extracellular space] ⇌ D-Glycerate 2-phosphate [periplasm]
   Genes: ECP_0270 or ECP_1402 or ECP_2258

21. Formamide transport via diffusion extracellular to periplasm
   Formamide [extracellular space] ⇌ Formamide [periplasm]
   Genes: ECP_0270 or ECP_1402 or ECP_2258

Genes: ECP_0270, ECP_1402, ECP_2258, ECP_0940, ECP_2386, ECP_1517